iJR904: Histidine Metabolism
Organism: Escherichia coli str. K-12 substr. MG1655
10 reactions and 9 genes.

1. Phosphoribosylpyrophosphate synthetase (PRPPS), EC 2.7.6.1
   ATP + Alpha-D-Ribose 5-phosphate <=> AMP + H+ + 5-Phospho-alpha-D-ribose 1-diphosphate  (cytosol)
   Genes: prs [b1207]

2. ATP phosphoribosyltransferase (ATPPRT), EC 2.4.2.17
   ATP + 5-Phospho-alpha-D-ribose 1-diphosphate => Diphosphate + 1-(5-Phosphoribosyl)-ATP  (cytosol)
   Genes: hisG [b2019]

3. Phosphoribosyl-ATP pyrophosphatase (PRATPP), EC 3.6.1.31
   H2O + 1-(5-Phosphoribosyl)-ATP => H+ + Diphosphate + 1-(5-Phosphoribosyl)-AMP  (cytosol)
   Genes: hisI [b2026]

4. Phosphoribosyl-AMP cyclohydrolase (PRAMPC), EC 3.5.4.19
   H2O + 1-(5-Phosphoribosyl)-AMP => 1-(5-Phosphoribosyl)-5-[(5-phosphoribosylamino)methylideneamino]imidazole-4-carboxamide  (cytosol)
   Genes: hisI [b2026]

5. 1-(5-phosphoribosyl)-5-[(5-phosphoribosylamino)methylideneamino)imidazole-4-carboxamide isomerase (PRMICI), EC 5.3.1.16
   1-(5-Phosphoribosyl)-5-[(5-phosphoribosylamino)methylideneamino]imidazole-4-carboxamide => 5-[(5-phospho-1-deoxyribulos-1-ylamino)methylideneamino]-1-(5-phosphoribosyl)imidazole-4-carboxamide  (cytosol)
   Genes: hisA [b2024]

6. Imidazole-glycerol-3-phosphate synthase (IG3PS), EC 4.1.3.-, 2.4.2.-
   L-Glutamine + 5-[(5-phospho-1-deoxyribulos-1-ylamino)methylideneamino]-1-(5-phosphoribosyl)imidazole-4-carboxamide => 5-Amino-1-(5-Phospho-D-ribosyl)imidazole-4-carboxamide + D-erythro-1-(Imidazol-4-yl)glycerol 3-phosphate + L-Glutamate + H+  (cytosol)
   Genes: hisH [b2023] and hisF [b2025]

7. Imidazoleglycerol-phosphate dehydratase (IGPDH), EC 4.2.1.19
   D-erythro-1-(Imidazol-4-yl)glycerol 3-phosphate => H2O + 3-(Imidazol-4-yl)-2-oxopropyl phosphate  (cytosol)
   Genes: hisB [b2022]

8. Histidinol-phosphate transaminase (HSTPT), EC 2.6.1.9
   L-Glutamate + 3-(Imidazol-4-yl)-2-oxopropyl phosphate => 2-Oxoglutarate + L-Histidinol phosphate  (cytosol)
   Genes: hisC [b2021]

9. Histidinol-phosphatase (HISTP), EC 3.1.3.15
   H2O + L-Histidinol phosphate => L-Histidinol + Phosphate  (cytosol)
   Genes: hisB [b2022]

10. Histidinol dehydrogenase (HISTD), EC 1.1.1.23
   H2O + L-Histidinol + 2 Nicotinamide adenine dinucleotide => 3 H+ + L-Histidine + 2 Nicotinamide adenine dinucleotide - reduced  (cytosol)
   Genes: hisD [b2020]